Type: synthetic organic

Targets:
mitogen-activated protein kinase kinase kinase 14 [MAP3K14] (inhibitor, inhibition; pKi 6.0; human)
p21 (RAC1) activated kinase 4 [PAK4] (inhibitor, inhibition; pIC50 7.0; human; PMID 36111834)
p21 (RAC1) activated kinase 5 [PAK5] (inhibitor, inhibition; pIC50 7.0; human; PMID 36111834)
p21 (RAC1) activated kinase 6 [PAK6] (inhibitor, inhibition; pIC50 7.2; human; PMID 36111834)
phosphoinositide kinase, FYVE-type zinc finger containing [PIKFYVE] (inhibitor, inhibition; pIC50 8.7; human; PMID 36111834)
TAO kinase 1 [TAOK1] (inhibitor, inhibition; pIC50 7.7; human; PMID 36111834)
TAO kinase 2 [TAOK2] (inhibitor, inhibition; pIC50 7.0; human; PMID 36111834)
TAO kinase 3 [TAOK3] (inhibitor, inhibition; pIC50 7.3; human; PMID 36111834)
tau tubulin kinase 1 [TTBK1] (inhibitor, inhibition; pIC50 6.7; human; PMID 33944571)

Ligand: AMG28